Pathway figure: Possible therapeutic interventions on molecular mechanism inducing necrotizing enterocolitis
Paper: Update in Pathogenesis and Prospective in Treatment of Necrotizing Enterocolitis. Gianluca Terrin, et al. Biomed Res Int. 2014;2014:543765. PMC4124648, Figure 2
Possible Homo sapiens genes, matched automatically to the figure's text: EGF, HMGB1, TLR4

Caption: Possible therapeutic interventions on molecular mechanism inducing necrotizing enterocolitis. (1) TLR4 induces proinflammatory cytokine via the NFκB pathway. (2) Proinflammatory cytokine promotes epithelial injury. (3) NFκB signal increases expression of TLR4. (4) TLR signal may be induced directly by bacterial products (i.e., LPS), HMGB1, and via NFκB by PAF activated receptor (PAF-R). (5) TRL4 is autoregulated by hsp70 proteins. (6) PPAR, blocking NFκB pathway, is a potent inhibitor of TRL4 signal. (7) Nitric oxide (NO), produced by NO-synthetase, protects epithelium from injury. Evidenced in black-block we have reported molecules that may have potential therapeutic role in necrotizing enterocolitis, interfering with TRL4 signaling (i.e., inhibition of HMGB1 by 2-P-glycyrrhizate; induction of PPAR by probiotics, fatty acids, and EGF; PAF hydrolysis by PAF-acetylhydrolase; induction of Hsp70 by Celastrol; blocking proinflammatory cytokine by monoclonal antibodies), or maintaining epithelial barrier integrity (i.e., fatty acids, EGF, zinc, and glutamine) or protecting against epithelial injury (i.e., NO, probiotics). Please note that this is a simplified cartoon; thus reported molecules may play many other functions at mucosal and systemic level that may interfere with the development of necrotizing enterocolitis (see the text). Direct effects of TLR4 on epithelium are reported in .
